RPL7: innate immunity interactions
Curated in InnateDB. Organism: Homo sapiens.

- EEB physically associates with RPL7 (physical association). anti bait coimmunoprecipitation, epithelial cell, prostate gland, PMID 24457600
- RNF2 (RING1B) physically associates with RPL7 (physical association). anti bait coimmunoprecipitation, epithelial cell, prostate gland, PMID 24457600